Organism: Homo sapiens
Source: CollecTRI2
Regulator class: transcription cofactor
Content: signed links from curated resources and from text mining of abstracts (ExTRI2); counts in brackets are statements of an increase or a decrease

Activated targets (65):
- AMTN (amelotin): ExTRI2 (2 up, 0 down); PMID 29436627
- ATF4 (activating transcription factor 4): ExTRI2 (2 up, 0 down); PMID 24850862
- AURKA (aurora kinase A): ExTRI2; PMID 17098936
- BGLAP (bone gamma-carboxyglutamate protein): ExTRI2 (3 up, 0 down); PMID 20591170, 25262822, 17379770
- CCNB1 (cyclin B1): ExTRI2; PMID 17098936
- CCND1 (cyclin D1): ExTRI2 (2 up, 0 down); PMID 24821091, 25170300
- CCND3 (cyclin D3): ExTRI2; PMID 14747476
- CD44 (CD44 molecule (IN blood group)): ExTRI2 (2 up, 0 down); PMID 35903297
- CDK4 (cyclin dependent kinase 4): ExTRI2; PMID 10851069
- CEBPA (CCAAT enhancer binding protein alpha): ExTRI2; PMID 22355653
- COL2A1 (collagen type II alpha 1 chain): ExTRI2 (2 up, 0 down); PMID 37048137
- CRISP3 (cysteine rich secretory protein 3): ExTRI2; PMID 25410786
- CSF1R (colony stimulating factor 1 receptor): ExTRI2 (2 up, 1 down); PMID 16185474, 29018080, 25840971
- CXCR4 (C-X-C motif chemokine receptor 4): ExTRI2; PMID 35903297
- CYP2E1 (cytochrome P450 family 2 subfamily E member 1): ExTRI2; PMID 23066397
- EBF1 (EBF transcription factor 1): ExTRI2 (3 up, 0 down); PMID 22665574, 27226553
- EGF (epidermal growth factor): ExTRI2; PMID 25410786
- ERAP1 (endoplasmic reticulum aminopeptidase 1): ExTRI2; PMID 15019837
- FGF10 (fibroblast growth factor 10): ExTRI2; PMID 21898689
- FGF3 (fibroblast growth factor 3): ExTRI2; PMID 21898689
- FGF9 (fibroblast growth factor 9): ExTRI2 (2 up, 0 down); PMID 21898689
- FOXP3 (forkhead box P3): ExTRI2 (5 up, 0 down); PMID 19800266, 19767756, 19917773
- GATA1 (GATA binding protein 1): ExTRI2, TRRUST; PMID 8683991, 12434152
- IGLL1 (immunoglobulin lambda like polypeptide 1): ExTRI2; PMID 27226553
- IHH (Indian hedgehog signaling molecule): ExTRI2 (6 up, 0 down); PMID 24821091, 25170300, 25262822, 26058470
- IL22 (interleukin 22): ExTRI2; PMID 31028121
- IL33R (interleukin 33 receptor): ExTRI2 (2 up, 1 down); PMID 32652328, 30742053, 20007544
- IRF8 (interferon regulatory factor 8): ExTRI2; PMID 24677539
- ITGA2 (integrin subunit alpha 2): ExTRI2; PMID 37028765
- ITGA2B (integrin subunit alpha 2b): ExTRI2; PMID 17127443
- ITGA5 (integrin subunit alpha 5): ExTRI2; PMID 37028765
- ITGAL (integrin subunit alpha L): ExTRI2; PMID 10882733
- JCHAIN (joining chain of multimeric IgA and IgM): ExTRI2; PMID 19735751
- KLK1 (kallikrein 1): ExTRI2; PMID 25410786
- LGALS3 (galectin 3): ExTRI2; PMID 20591170
- MIR126 (microRNA 126): ExTRI2; PMID 34686664
- MIR142 (microRNA 142): ExTRI2; PMID 23509362
- MMP11 (matrix metallopeptidase 11): ExTRI2; PMID 7707514, 9971797
- MMP13 (matrix metallopeptidase 13): ExTRI2 (2 up, 0 down); PMID 20591170, 17158955, 19121369, 24027048
- MMP9 (matrix metallopeptidase 9): ExTRI2; PMID 20591170
- MPO (myeloperoxidase): ExTRI2; PMID 8035830, 26608132
- MYH11 (myosin heavy chain 11): ExTRI2; PMID 30742053, 8751466
- NFE2 (nuclear factor, erythroid 2): ExTRI2; PMID 20339092
- NGF (nerve growth factor): ExTRI2; PMID 25410786
- NTRK1 (neurotrophic receptor tyrosine kinase 1): ExTRI2; PMID 37028765
- PCNA (proliferating cell nuclear antigen): ExTRI2; PMID 33990210
- PTCH1 (patched 1): ExTRI2; PMID 25170300
- PTHLH (parathyroid hormone like hormone): ExTRI2 (2 up, 0 down); PMID 24821091, 26058470
- RASGRP1 (RAS guanyl releasing protein 1): ExTRI2; PMID 33065764
- RET (ret proto-oncogene): ExTRI2; PMID 24821091
- RUNX2 (RUNX family transcription factor 2): ExTRI2, TRRUST (11 up, 0 down); PMID 24648201, 35903297, 26058470, 25358268, 26804813, 26390980, 16679622, 25262822 and 1 more
- RUNX3 (RUNX family transcription factor 3): ExTRI2, TRRUST (2 up, 1 down); PMID 24648201, 26058470, 18663147, 25262822
- SHH (sonic hedgehog signaling molecule): ExTRI2 (2 up, 0 down); PMID 21898689
- SNAI1 (snail family transcriptional repressor 1): ExTRI2 (2 up, 0 down); PMID 35903297
- SNAI2 (snail family transcriptional repressor 2): ExTRI2; PMID 32005976
- SOST (sclerostin): ExTRI2 (3 up, 0 down); PMID 22032690
- SP7 (Sp7 transcription factor): ExTRI2 (3 up, 0 down); PMID 24850862, 24798493, 25358268
- SPP1 (secreted phosphoprotein 1): ExTRI2 (8 up, 0 down); PMID 34050318, 20591170, 35903297, 14712233, 19121369, 25358268
- STAT3 (signal transducer and activator of transcription 3): ExTRI2; PMID 34931296
- TNFSF11 (TNF superfamily member 11): ExTRI2; PMID 19279010
- TPSB2 (tryptase beta 2): ExTRI2 (5 up, 0 down); PMID 10467408, 10405322
- TRIM10 (tripartite motif containing 10): ExTRI2; PMID 10207104
- UPP1 (uridine phosphorylase 1): ExTRI2 (3 up, 0 down); PMID 34050318
- VIM (vimentin): ExTRI2 (2 up, 0 down); PMID 35903297
- WNT10B (Wnt family member 10B): ExTRI2 (2 up, 0 down); PMID 28864530

Repressed targets (31):
- NDE1 (nudE neurodevelopment protein 1): ExTRI2; PMID 20072148
- RAG2 (recombination activating 2): ExTRI2; PMID 17940206
- TCF7 (transcription factor 7): ExTRI2; PMID 28604718
- RAG1 (recombination activating 1): ExTRI2; PMID 17940206
- CSF2RB (colony stimulating factor 2 receptor subunit beta): ExTRI2 (1 up, 1 down); PMID 20007544
- VPREB1 (V-set pre-B cell surrogate light chain 1): ExTRI2 (1 up, 1 down); PMID 27226553, 17940206
- CD8A (CD8 subunit alpha): ExTRI2 (1 up, 1 down); PMID 22025728, 25548254
- KIT (KIT proto-oncogene, receptor tyrosine kinase): ExTRI2; PMID 29018080
- ATXN1 (ataxin 1): ExTRI2; PMID 29018080
- TBX18 (T-box transcription factor 18): ExTRI2; PMID 30071041
- APOBEC3G (apolipoprotein B mRNA editing enzyme catalytic subunit 3G): ExTRI2 (0 up, 2 down); PMID 24522927, 25424878
- BCL6 (BCL6 transcription repressor): ExTRI2; PMID 31586036, 28604718
- GATA2 (GATA binding protein 2): ExTRI2 (0 up, 2 down); PMID 20007544, 31624376
- FLNA (filamin A): ExTRI2; PMID 15657428
- RUNX1 (RUNX family transcription factor 1): ExTRI2, TRRUST (6 up, 6 down); PMID 24648201, 24522927, 37048137, 15322525, 11179217, 32929473, 34336831, 30814129 and 4 more
- CD79A (CD79a molecule): ExTRI2; PMID 17940206
- SPI1 (Spi-1 proto-oncogene): ExTRI2; PMID 34010414
- CD48 (CD48 molecule): ExTRI2; PMID 29795444
- IL4 (interleukin 4): ExTRI2 (0 up, 3 down); PMID 17646405, 19800266
- CDKN2B (cyclin dependent kinase inhibitor 2B): ExTRI2 (2 up, 1 down); PMID 17283131
- TFF1 (trefoil factor 1): ExTRI2 (0 up, 3 down); PMID 30655324
- MYC (MYC proto-oncogene, bHLH transcription factor): ExTRI2 (0 up, 2 down); PMID 29958106
- CD4 (CD4 molecule): ExTRI2 (1 up, 1 down); PMID 17185462
- PIM1 (Pim-1 proto-oncogene, serine/threonine kinase): ExTRI2; PMID 37493631
- CDKN1A (cyclin dependent kinase inhibitor 1A): ExTRI2; PMID 27819671
- TP53 (tumor protein p53): ExTRI2 (2 up, 3 down); PMID 9834241
- LRRC15 (leucine rich repeat containing 15): ExTRI2; PMID 36625319
- F2R (coagulation factor II thrombin receptor): ExTRI2; PMID 27819671
- SOX9 (SRY-box transcription factor 9): ExTRI2; PMID 32917285
- PTH1R (parathyroid hormone 1 receptor): ExTRI2 (0 up, 3 down); PMID 24821091
- BLK (BLK proto-oncogene, Src family tyrosine kinase): ExTRI2; PMID 17940206

Targets with no sign in the literature, given a positive sign by the database's default rules (29):
- OXSM (3-oxoacyl-ACP synthase, mitochondrial): ExTRI2; PMID 35428233
- NOS1 (nitric oxide synthase 1): ExTRI2; PMID 35903297
- TRAJ60 (T cell receptor alpha joining 60 (pseudogene)): ExTRI2; PMID 28231333, 25286944, 25083921
- ACAT1 (acetyl-CoA acetyltransferase 1): ExTRI2; PMID 35428233
- UTP3 (UTP3 small subunit processome component): ExTRI2; PMID 27226553
- TGFB3 (transforming growth factor beta 3): ExTRI2; PMID 34931296
- PRTN3 (proteinase 3): ExTRI2; PMID 26608132
- CD34 (CD34 molecule): ExTRI2; PMID 32124467
- ELANE (elastase, neutrophil expressed): ExTRI2; PMID 8035830
- TRBV20OR9-2 (T cell receptor beta variable 20/OR9-2 (non-functional)): ExTRI2; PMID 15699141
- NFYB (nuclear transcription factor Y subunit beta): ExTRI2; PMID 16049027
- TNFSF10 (TNF superfamily member 10): ExTRI2; PMID 34958111
- WT1 (WT1 transcription factor): ExTRI2; PMID 19427034
- IL11 (interleukin 11): ExTRI2; PMID 22032690
- ID1 (inhibitor of DNA binding 1): ExTRI2; PMID 24002588
- FOS (Fos proto-oncogene, AP-1 transcription factor subunit): ExTRI2; PMID 3038517
- CBX3 (chromobox 3): ExTRI2; PMID 11761715
- BAX (BCL2 associated X, apoptosis regulator): ExTRI2; PMID 9834241
- BCL2L1 (BCL2 like 1): ExTRI2; PMID 9834241
- BLCAP (BLCAP apoptosis inducing factor): ExTRI2; PMID 35574370
- LMO1 (LIM domain only 1): ExTRI2; PMID 24002588
- VAPA (VAMP associated protein A): ExTRI2; PMID 35428233
- BCL2 (BCL2 apoptosis regulator): ExTRI2; PMID 9834241
- NAE1 (NEDD8 activating enzyme E1 subunit 1): ExTRI2; PMID 35903297
- APOBEC3F (apolipoprotein B mRNA editing enzyme catalytic subunit 3F): ExTRI2; PMID 25424878
- CEBPZ (CCAAT enhancer binding protein zeta): ExTRI2; PMID 10914550
- JAG1 (jagged canonical Notch ligand 1): ExTRI2; PMID 24002588
- LGR5 (leucine rich repeat containing G protein-coupled receptor 5): ExTRI2; PMID 34931296
- CSF2 (colony stimulating factor 2): ExTRI2; PMID 7605990, 22032690

Regulator: CBFB (core-binding factor subunit beta)
